Curated chemical-gene interactions, Comparative Toxicogenomics Database (part 32 of 50)
Organism: Mus musculus

- the compound promotes the reaction [Polystyrenes results in increased expression of RIPK3 protein] (PMID 35833596)
- Polystyrenes promotes the reaction [the compound results in increased expression of RIPK3 mRNA] (PMID 35833596)
- Polystyrenes promotes the reaction [the compound results in increased expression of RIPK3 protein] (PMID 35833596)
- [the compound co-treated with Galactose] results in increased expression of RNF31 protein (PMID 34416243)
- RNF31 protein affects the reaction [[the compound co-treated with Galactose] results in increased expression of TNFAIP3 protein] (PMID 34416243)
- RNF31 protein affects the reaction [[the compound co-treated with Galactose] results in increased expression of TNF protein] (PMID 34416243)
- RORA protein affects the susceptibility to the compound (PMID 28698385)
- [RORA protein affects the susceptibility to the compound] which affects the expression of TNF (PMID 28698385)
- U 0126 inhibits the reaction [the compound results in increased activity of RPS6KA1 protein] (PMID 10998351)
- [Tetrachlorodibenzodioxin co-treated with the compound] results in decreased methylation of RRP7A gene (PMID 21212295)
- genipin inhibits the reaction [the compound results in increased expression of RSAD2 mRNA] (PMID 22687549)
- (+)-JQ1 compound inhibits the reaction [the compound results in increased expression of RSAD2 mRNA] (PMID 25890327)
- ganoderic acid A inhibits the reaction [the compound results in decreased expression of RUNX2 mRNA] (PMID 39111524)
- the compound inhibits the reaction [[angelicae sinensis extract co-treated with asarum oil analog] results in increased expression of RUNX2 protein] (PMID 38139216)
- Rosiglitazone affects the reaction [the compound affects the localization of RXRA protein] (PMID 17107731)
- Clopidogrel inhibits the reaction [the compound results in increased expression of S100A11 mRNA] (PMID 19172522)
- [Quercetin co-treated with the compound] results in decreased expression of S100A9 mRNA (PMID 38823456)
- Bortezomib inhibits the reaction [the compound results in increased expression of SAA1 mRNA] (PMID 15944321)
- Estradiol inhibits the reaction [the compound results in increased expression of SAA3 mRNA] (PMID 16977382)
- naphthalene inhibits the reaction [the compound results in increased expression of SAA3 mRNA] (PMID 21399660)
- genipin inhibits the reaction [the compound results in increased expression of SAMHD1 mRNA] (PMID 22687549)
- genipin inhibits the reaction [the compound results in decreased expression of SBK1 mRNA] (PMID 22687549)
- the compound inhibits the reaction [Rosiglitazone results in increased expression of SCARB1 protein] (PMID 22240665)
- Tetrachlorodibenzodioxin inhibits the reaction [the compound results in increased expression of SDC1 protein] (PMID 20348231)
- tepoxalin inhibits the reaction [the compound results in increased expression of SELE mRNA] (PMID 8566054)
- Estradiol inhibits the reaction [the compound results in increased expression of SELENOP mRNA] (PMID 16977382)
- Clopidogrel inhibits the reaction [the compound results in increased expression of SELP protein] (PMID 30537341)
- [the compound co-treated with Chloroquine] results in increased expression of SENP6 protein (PMID 26807181)
- SENP6 protein inhibits the reaction [the compound results in increased secretion of TNF protein] (PMID 26807181)
- [Tetrachlorodibenzodioxin co-treated with the compound] results in decreased methylation of SERHL gene (PMID 21212295)
- [Silicon Dioxide co-treated with the compound] results in increased expression of SERPINB2 mRNA (PMID 22273745)
- [Quercetin co-treated with the compound] results in decreased expression of SERPINB9B mRNA (PMID 38823456)
- Cathelicidins inhibits the reaction [[Shiga Toxin 2 co-treated with the compound] results in increased expression of SERPINE1 mRNA] (PMID 21731756)
- Dexamethasone inhibits the reaction [[Shiga Toxin 2 co-treated with the compound] results in increased expression of SERPINE1 mRNA] (PMID 21731756)
- Ethylene Chlorohydrin promotes the reaction [the compound results in increased expression of SERPINE1 mRNA] (PMID 31499194)
- notoginsenoside R1 inhibits the reaction [the compound results in increased expression of SERPINE1 protein] (PMID 9102164)
- [procyanidin B3 co-treated with Eicosapentaenoic Acid] inhibits the reaction [the compound results in increased expression of SERPINE1 mRNA] (PMID 22169119)
- SERPINE1 protein results in increased susceptibility to [trovafloxacin co-treated with the compound] (PMID 19367693)
- [Shiga Toxin 2 co-treated with the compound] results in increased expression of SERPINE1 mRNA (PMID 21731756)
- Sirolimus inhibits the reaction [Ethylene Chlorohydrin promotes the reaction [the compound results in increased expression of SERPINE1 mRNA]] (PMID 31499194)
- trovafloxacin promotes the reaction [the compound results in increased expression of SERPINE1 protein] (PMID 19367693)
- Ethylene Chlorohydrin promotes the reaction [the compound results in increased expression of SERPINE2 mRNA] (PMID 26962056)
- Vinyl Chloride metabolite promotes the reaction [the compound results in increased expression of SERPINE2 mRNA] (PMID 26962056)
- Estradiol inhibits the reaction [the compound results in increased expression of SERPING1 mRNA] (PMID 16977382)
- Cycloheximide inhibits the reaction [the compound results in increased expression of SESN2 protein] (PMID 25637945)
- [Galactosamine co-treated with the compound] results in increased expression of SESN2 mRNA (PMID 25637945)
- [Galactosamine co-treated with the compound] results in increased expression of SESN2 protein (PMID 25637945)
- the compound inhibits the reaction [benzyloxycarbonylleucyl-leucyl-leucine aldehyde results in increased ubiquitination of SESN2 protein] (PMID 25637945)
- the compound results in increased expression of and results in increased activity of SESN2 protein (PMID 25637945)
- SFRP5 protein affects the reaction [Raloxifene Hydrochloride inhibits the reaction [the compound results in increased secretion of TNF protein]] (PMID 31470850)
- [Ozone co-treated with the compound] results in increased secretion of SFTPD protein (PMID 38749002)
- [Tetrachlorodibenzodioxin co-treated with the compound] results in increased methylation of SGPP2 gene (PMID 21212295)
- Cryptoxanthins inhibits the reaction [the compound results in decreased expression of SHBG mRNA] (PMID 26686910)
- 6-chloro-2,3,4,9-tetrahydro-1H-carbazole-1-carboxamide inhibits the reaction [catalpol inhibits the reaction [the compound results in decreased expression of SIRT1 protein]] (PMID 37436358)
- AICA ribonucleotide inhibits the reaction [the compound results in decreased expression of SIRT1 protein] (PMID 24465016)
- catalpol inhibits the reaction [the compound results in decreased expression of SIRT1 protein] (PMID 37436358)
- dorsomorphin inhibits the reaction [AICA ribonucleotide inhibits the reaction [the compound results in decreased expression of SIRT1 protein]] (PMID 24465016)
- dorsomorphin inhibits the reaction [Quercetin inhibits the reaction [the compound results in decreased expression of SIRT1 protein]] (PMID 24465016)
- epigallocatechin gallate inhibits the reaction [the compound results in decreased expression of SIRT1 mRNA] (PMID 36056792)
- epigallocatechin gallate inhibits the reaction [the compound results in decreased expression of SIRT1 protein] (PMID 36056792)
- Quercetin inhibits the reaction [the compound results in decreased expression of SIRT1 protein] (PMID 24465016)
- Resveratrol inhibits the reaction [the compound results in decreased activity of SIRT1 protein] (PMID 19279313)
- Resveratrol inhibits the reaction [the compound results in decreased expression of SIRT1 protein] (PMID 22952890, 23973301)
- sirtinol inhibits the reaction [Resveratrol inhibits the reaction [the compound results in decreased expression of SIRT1 protein]] (PMID 23973301)
- Wortmannin inhibits the reaction [Resveratrol inhibits the reaction [the compound results in decreased expression of SIRT1 protein]] (PMID 22952890)
- [stearic acid co-treated with the compound] affects the expression of SIRT2 protein (PMID 33810233)
- [Tetrachlorodibenzodioxin co-treated with the compound] results in decreased methylation of SIX3 gene (PMID 21212295)
- [Tetrachlorodibenzodioxin co-treated with the compound] results in increased methylation of SIX3 gene (PMID 21212295)
- the compound promotes the reaction [triptolide results in decreased expression of SLC10A1 mRNA] (PMID 30633930)
- obeticholic acid inhibits the reaction [[triptolide co-treated with the compound] results in decreased expression of SLC10A1 mRNA] (PMID 36328986)
- [triptolide co-treated with the compound] results in decreased expression of SLC10A1 mRNA (PMID 36328986)
- [triptolide co-treated with the compound] results in decreased expression of SLC10A1 protein (PMID 36328986)
- triptolide promotes the reaction [the compound results in decreased expression of SLC10A1 mRNA] (PMID 30633930)
- genipin inhibits the reaction [the compound results in increased expression of SLC10A6 mRNA] (PMID 22687549)
- [Tetrachlorodibenzodioxin co-treated with the compound] results in increased methylation of SLC11A2 gene (PMID 21212295)
- genipin inhibits the reaction [the compound results in increased expression of SLC16A11 mRNA] (PMID 22687549)
- Cholecalciferol inhibits the reaction [the compound results in decreased expression of SLC19A1 mRNA] (PMID 25673501)
- phenethyl isothiocyanate inhibits the reaction [the compound results in increased expression of SLC20A1 mRNA] (PMID 20423518)
- pyrazolanthrone inhibits the reaction [the compound results in decreased expression of SLC27A1 mRNA] (PMID 21873422)
- the compound promotes the reaction [triptolide results in decreased expression of SLC2A2 mRNA] (PMID 30633930)
- TICAM1 protein affects the reaction [the compound results in increased expression of SLC30A1 protein] (PMID 16892068)
- [Tetrachlorodibenzodioxin co-treated with the compound] results in increased methylation of SLC38A9 gene (PMID 21212295)
- TICAM1 protein affects the reaction [the compound results in decreased expression of SLC39A10 protein] (PMID 16892068)
- the compound results in increased expression of and affects the localization of SLC39A14 protein (PMID 15863613)
- SLC39A6 protein inhibits the reaction [the compound results in decreased abundance of Zinc] (PMID 16892068)
- TICAM1 protein affects the reaction [the compound results in decreased expression of SLC39A6 protein] (PMID 16892068)
- Clopidogrel inhibits the reaction [the compound results in increased expression of SLC3A1 mRNA] (PMID 19172522)
- sulforaphane inhibits the reaction [the compound results in decreased expression of SLC40A1 mRNA] (PMID 21303654)
- Cholecalciferol inhibits the reaction [the compound results in decreased expression of SLC46A1 mRNA] (PMID 25673501)
- Allopurinol inhibits the reaction [the compound inhibits the reaction [Sodium Chloride results in increased expression of SLC5A3 mRNA]] (PMID 23867654)
- the compound inhibits the reaction [Sodium Chloride results in increased expression of SLC5A3 mRNA] (PMID 23867654)
- Betaine inhibits the reaction [the compound results in increased expression of SLC6A12 mRNA] (PMID 22053950)
- the compound inhibits the reaction [Sodium Chloride results in increased expression of SLC6A12 mRNA] (PMID 23867654)
- [nickel sulfate co-treated with the compound] results in increased expression of SLC7A1 mRNA (PMID 23415871)
- (+)-JQ1 compound inhibits the reaction [the compound results in increased expression of SLC7A11 mRNA] (PMID 25890327)
- [nickel sulfate co-treated with the compound] results in increased expression of SLC7A3 mRNA (PMID 23415871)
- the compound promotes the reaction [triptolide results in decreased expression of SLCO1B2 mRNA] (PMID 30633930)
- triptolide promotes the reaction [the compound results in decreased expression of SLCO1B2 mRNA] (PMID 30633930)
- genipin inhibits the reaction [the compound results in increased expression of SLFN2 mRNA] (PMID 22687549)
- (+)-JQ1 compound inhibits the reaction [the compound results in increased expression of SLPI mRNA] (PMID 25890327)
- SMAD1 protein promotes the reaction [the compound results in increased expression of TNF protein] (PMID 21131441)
- the compound inhibits the reaction [TGFB1 protein results in increased activity of SMAD3 protein] (PMID 21295571)
- [the compound results in increased phosphorylation of SMAD3 protein] promotes the reaction [the compound inhibits the reaction [TGFB1 protein results in increased expression of SMAD6 mRNA]] (PMID 21295571)
- SMAD3 protein modified form promotes the reaction [the compound inhibits the reaction [TGFB1 protein results in increased expression of SMAD6 mRNA]] (PMID 21295571)
- SMAD3 protein results in increased susceptibility to the compound (PMID 21131441)
- TLR4 protein promotes the reaction [the compound results in increased phosphorylation of SMAD3 protein] (PMID 21295571)
- U 0126 inhibits the reaction [the compound results in increased phosphorylation of SMAD3 protein] (PMID 21295571)
- the compound inhibits the reaction [TGFB1 protein results in increased expression of SMAD6 mRNA] (PMID 21295571)
- TLR4 protein promotes the reaction [the compound inhibits the reaction [TGFB1 protein results in increased expression of SMAD6 mRNA]] (PMID 21295571)
- U 0126 inhibits the reaction [the compound inhibits the reaction [TGFB1 protein results in increased expression of SMAD6 mRNA]] (PMID 21295571)
- Estradiol inhibits the reaction [the compound results in increased expression of SMOC1 mRNA] (PMID 16977382)
- [N-((3-(aminomethyl)phenyl)methyl)ethanimidamide co-treated with diphenyleneiodonium] inhibits the reaction [SNCA protein mutant form results in increased susceptibility to the compound] (PMID 21245015)
- SNCA protein mutant form results in increased susceptibility to the compound (PMID 21245015)
- genipin inhibits the reaction [the compound results in decreased expression of SNRK mRNA] (PMID 22687549)
- (+)-JQ1 compound inhibits the reaction [the compound results in increased expression of SNX20 mRNA] (PMID 25890327)
- [Eicosapentaenoic Acid co-treated with the compound] results in increased expression of SOCS1 mRNA (PMID 22169119)
- SOCS2 affects the reaction [Aspirin inhibits the reaction [the compound results in increased secretion of TNF protein]] (PMID 16415877)
- bardoxolone methyl inhibits the reaction [the compound results in increased expression of SOCS3 mRNA] (PMID 26918785)
- Eicosapentaenoic Acid promotes the reaction [the compound results in increased expression of SOCS3 mRNA] (PMID 22169119)
- (+)-JQ1 compound inhibits the reaction [the compound results in increased expression of SOCS3 mRNA] (PMID 25890327)
- Quercetin inhibits the reaction [the compound results in increased expression of SOCS3 mRNA] (PMID 22185406)
- [Resveratrol co-treated with the compound] results in increased expression of SOCS3 protein (PMID 25576658)
- tocotrienol, delta inhibits the reaction [the compound results in increased expression of SOCS3 mRNA] (PMID 22185406)
- 3,4-dihydroxybenzohydroxamic acid promotes the reaction [the compound results in increased expression of SOD1 mRNA] (PMID 25843059)
- Bromocriptine inhibits the reaction [[SOD1 protein mutant form co-treated with the compound] results in increased secretion of TNF protein] (PMID 21867702)
- Esculin inhibits the reaction [the compound results in decreased expression of SOD1 protein] (PMID 39142713)
- Indirubin E804 inhibits the reaction [the compound results in increased expression of SOD1 mRNA] (PMID 23107598)
- the compound inhibits the reaction [Indirubin E804 results in increased expression of SOD1 mRNA] (PMID 23107598)
- Lutein inhibits the reaction [the compound results in decreased expression of SOD1 mRNA] (PMID 22040935)
- lycium barbarum polysaccharide inhibits the reaction [the compound results in decreased activity of SOD1 protein] (PMID 35099110)
- [SOD1 protein mutant form co-treated with the compound] results in increased secretion of TNF protein (PMID 21867702)
- 3,4-dihydroxybenzohydroxamic acid promotes the reaction [the compound results in increased expression of SOD2 mRNA] (PMID 25843059)
- epigallocatechin gallate inhibits the reaction [the compound results in decreased expression of SOD2 mRNA] (PMID 36056792)
- formononetin inhibits the reaction [the compound results in decreased expression of SOD2 protein] (PMID 39855309)
- ganoderic acid A inhibits the reaction [the compound results in decreased expression of SOD2 mRNA] (PMID 39111524)
- ganoderic acid A inhibits the reaction [the compound results in decreased expression of SOD2 protein] (PMID 39111524)
- Indirubin E804 inhibits the reaction [the compound results in increased expression of SOD2 mRNA] (PMID 23107598)
- the compound inhibits the reaction [Indirubin E804 results in decreased expression of SOD2 mRNA] (PMID 23107598)
- Lutein inhibits the reaction [the compound results in decreased expression of SOD2 mRNA] (PMID 22040935)
- methyldithiocarbamate inhibits the reaction [the compound results in increased expression of SOD2 mRNA] (PMID 19339665)
- TLR4 gene mutant form inhibits the reaction [the compound results in increased expression of SOD2 mRNA] (PMID 23000425)
- ganoderic acid A inhibits the reaction [the compound results in decreased expression of SP7 mRNA] (PMID 39111524)
- kaempferol inhibits the reaction [the compound affects the expression of SPHK1 protein] (PMID 36243145)
- kaempferol inhibits the reaction [the compound results in increased expression of SPHK1 protein] (PMID 36243145)
- 3-methyladenine inhibits the reaction [anemoside B4 inhibits the reaction [the compound results in increased expression of SQSTM1 protein]] (PMID 34051206)
- anemoside B4 inhibits the reaction [the compound results in increased expression of SQSTM1 protein] (PMID 34051206)
- [Dextran Sulfate co-treated with the compound] results in decreased expression of SQSTM1 protein (PMID 27611972)
- diallyl trisulfide inhibits the reaction [[the compound co-treated with Uric Acid] results in increased expression of SQSTM1 protein] (PMID 36796188)
- HU 308 promotes the reaction [[Dextran Sulfate co-treated with the compound] results in decreased expression of SQSTM1 protein] (PMID 27611972)
- [the compound co-treated with Uric Acid] results in increased expression of SQSTM1 protein (PMID 36796188)
- lycium barbarum polysaccharide inhibits the reaction [the compound results in increased expression of SQSTM1 mRNA] (PMID 35099110)
- lycium barbarum polysaccharide inhibits the reaction [the compound results in increased expression of SQSTM1 protein] (PMID 35099110)
- [stearic acid co-treated with the compound] results in increased expression of SQSTM1 protein (PMID 33810233)
- Tetrachlorodibenzodioxin promotes the reaction [the compound results in increased expression of SRA1 mRNA] (PMID 23999131)
- AG 1879 inhibits the reaction [the compound results in increased phosphorylation of SRC protein] (PMID 23735482)
- [Curcumin binds to 4-bis(2-chloroethyl)aminobenzaldehyde] inhibits the reaction [the compound results in increased phosphorylation of SRC protein] (PMID 33617879)
- [Drugs, Chinese Herbal co-treated with niuhuang] inhibits the reaction [the compound results in increased phosphorylation of SRC protein] (PMID 23256447)
- [Ethylene Chlorohydrin co-treated with the compound] results in decreased phosphorylation of SRC protein (PMID 31499194)
- the compound results in increased activity of and results in increased phosphorylation of SRC protein (PMID 23735482)
- the compound results in increased expression of and results in increased phosphorylation of SRC protein (PMID 28512713)
- matairesinol inhibits the reaction [the compound results in increased expression of and results in increased phosphorylation of SRC protein] (PMID 28512713)
- Quercetin inhibits the reaction [the compound results in increased activity of and results in increased phosphorylation of SRC protein] (PMID 23735482)
- Sirolimus inhibits the reaction [[Ethylene Chlorohydrin co-treated with the compound] results in decreased phosphorylation of SRC protein] (PMID 31499194)
- Melatonin inhibits the reaction [the compound affects the localization of SREBF1 protein] (PMID 21689150)
- [Tetrachlorodibenzodioxin co-treated with the compound] results in increased methylation of SRMS gene (PMID 21212295)
- methyldithiocarbamate promotes the reaction [the compound results in increased expression of SRXN1 mRNA] (PMID 19339665)
- SRXN1 protein results in decreased susceptibility to the compound (PMID 21083423)
- resiniferatoxin inhibits the reaction [the compound results in increased expression of SST protein] (PMID 17291600)
- SSTR4 gene mutant form promotes the reaction [the compound results in increased expression of TNF protein] (PMID 19622729)
- SSTR4 results in decreased susceptibility to the compound (PMID 19622729)
- [the compound results in decreased expression of STAR protein] which results in decreased abundance of Testosterone (PMID 8828518)
- 5,7-dihydroxy-6-methoxy-2-phenylchromen-4-one inhibits the reaction [the compound results in increased phosphorylation of STAT1 protein] (PMID 23236370)
- alpha-cyano-(3,4-dihydroxy)-N-benzylcinnamide inhibits the reaction [the compound affects the localization of and results in increased activity of STAT1 protein] (PMID 18039960)
- alpha-cyano-(3,4-dihydroxy)-N-benzylcinnamide inhibits the reaction [the compound results in increased phosphorylation of STAT1 protein] (PMID 23236370)
- Arsenic Trioxide inhibits the reaction [the compound results in increased phosphorylation of STAT1 protein] (PMID 23106696)
- cirsimarin inhibits the reaction [the compound results in increased phosphorylation of STAT1 protein] (PMID 30053449)
- Curcumin inhibits the reaction [the compound results in increased phosphorylation of STAT1 protein] (PMID 21811692)
- daidzein inhibits the reaction [the compound affects the localization of and results in increased activity of STAT1 protein alternative form] (PMID 18274639)
- daidzein inhibits the reaction [the compound results in increased phosphorylation of STAT1 protein] (PMID 21972936)
- Genistein inhibits the reaction [the compound affects the localization of and results in increased activity of STAT1 protein alternative form] (PMID 18274639)
- kaempferol 7-O-glucoside inhibits the reaction [the compound results in increased phosphorylation of STAT1 protein] (PMID 29470957)
- kaempferol inhibits the reaction [the compound affects the localization of and results in increased activity of STAT1 protein alternative form] (PMID 18274639)
- the compound affects the localization of and results in increased activity of STAT1 protein (PMID 18039960)
- the compound affects the localization of and results in increased activity of STAT1 protein alternative form (PMID 18274639)
- [the compound co-treated with TLR4] results in increased phosphorylation of STAT1 protein (PMID 22118570)
- the compound results in increased activity of and results in increased localization of STAT1 protein (PMID 17891158)
- the compound results in increased expression of and results in increased phosphorylation of STAT1 protein (PMID 20423518)
- the compound results in increased phosphorylation of and results in increased activity of STAT1 protein (PMID 20861358)
- the compound results in increased phosphorylation of and results in increased localization of and results in increased activity of STAT1 protein (PMID 21396905)
- lycorine inhibits the reaction [the compound results in increased phosphorylation of STAT1 protein] (PMID 22155741)
- Melatonin inhibits the reaction [the compound results in increased activity of STAT1 protein] (PMID 21158907)
- Melatonin inhibits the reaction [the compound results in increased phosphorylation of STAT1 protein] (PMID 22225513)
- methyldithiocarbamate inhibits the reaction [the compound results in increased expression of STAT1 mRNA] (PMID 24056979)
- orazipone analog inhibits the reaction [the compound affects the localization of and results in increased activity of STAT1 protein] (PMID 18039960)
- orazipone inhibits the reaction [the compound affects the localization of and results in increased activity of STAT1 protein] (PMID 18039960)
- phenethyl isothiocyanate inhibits the reaction [the compound results in increased expression of and results in increased phosphorylation of STAT1 protein] (PMID 20423518)
- phenethyl isothiocyanate inhibits the reaction [the compound results in increased expression of STAT1 mRNA] (PMID 20423518)
- pitavastatin inhibits the reaction [the compound results in increased phosphorylation of STAT1 protein] (PMID 18323514)
- Pravastatin inhibits the reaction [the compound results in increased phosphorylation of STAT1 protein] (PMID 18323514)
- Quercetin inhibits the reaction [the compound affects the localization of and results in increased activity of STAT1 protein alternative form] (PMID 18274639)
- Quercetin inhibits the reaction [the compound results in increased phosphorylation of STAT1 protein] (PMID 24040572)
- Resveratrol inhibits the reaction [[the compound co-treated with TLR4] results in increased phosphorylation of STAT1 protein] (PMID 22118570)
- Resveratrol inhibits the reaction [the compound results in increased activity of STAT1 protein] (PMID 22118570)
- sodium arsenite inhibits the reaction [the compound results in increased phosphorylation of STAT1 protein] (PMID 30726814)
- STAT1 protein results in increased susceptibility to the compound (PMID 21131441)
- withaferin A inhibits the reaction [the compound results in increased phosphorylation of and results in increased localization of and results in increased activity of STAT1 protein] (PMID 21396905)
- Clopidogrel inhibits the reaction [the compound results in increased expression of STAT2 mRNA] (PMID 19172522)
- prim-O-glucosylcimifugin inhibits the reaction [the compound results in increased phosphorylation of STAT2 protein] (PMID 28839360)
- [Silicon Dioxide co-treated with the compound] results in increased expression of STAT2 mRNA (PMID 22273745)
- chlorophyllin inhibits the reaction [the compound results in increased activity of STAT3 protein] (PMID 16275627)
- cirsimarin inhibits the reaction [the compound results in increased phosphorylation of STAT3 protein] (PMID 30053449)
- [Curcumin binds to 4-bis(2-chloroethyl)aminobenzaldehyde] inhibits the reaction [the compound results in increased phosphorylation of and affects the localization of STAT3 protein] (PMID 33617879)
- kaempferol 7-O-glucoside inhibits the reaction [the compound results in increased phosphorylation of STAT3 protein] (PMID 29470957)
- the compound affects the localization of and results in increased phosphorylation of STAT3 protein (PMID 28991528)
- [the compound co-treated with TLR4] results in increased phosphorylation of STAT3 protein (PMID 22118570)
- the compound results in increased expression of and results in increased phosphorylation of STAT3 protein (PMID 35279615)
- the compound results in increased phosphorylation of and affects the localization of STAT3 protein (PMID 33617879)
- the compound results in increased phosphorylation of and results in increased activity of STAT3 protein (PMID 21396905)
- loganin inhibits the reaction [the compound results in increased expression of and results in increased phosphorylation of STAT3 protein] (PMID 35279615)
- lycorine inhibits the reaction [the compound results in increased phosphorylation of STAT3 protein] (PMID 22155741)
- Melatonin inhibits the reaction [the compound results in increased phosphorylation of STAT3 protein] (PMID 22225513)
- morroniside inhibits the reaction [the compound results in increased expression of and results in increased phosphorylation of STAT3 protein] (PMID 35279615)
- nitazoxanide inhibits the reaction [the compound results in increased phosphorylation of STAT3 protein] (PMID 38663798)
- praeruptorin C inhibits the reaction [the compound results in increased phosphorylation of STAT3 protein] (PMID 22083490)
- praeruptorin E inhibits the reaction [the compound results in increased phosphorylation of STAT3 protein] (PMID 22083490)
- protosappanin A inhibits the reaction [the compound affects the localization of and results in increased phosphorylation of STAT3 protein] (PMID 28991528)
- Resveratrol inhibits the reaction [[the compound co-treated with TLR4] results in increased phosphorylation of STAT3 protein] (PMID 22118570)
- Resveratrol inhibits the reaction [the compound results in increased activity of STAT3 protein] (PMID 22118570)
- Resveratrol promotes the reaction [the compound results in increased phosphorylation of STAT3 protein] (PMID 25576658)
- STAT3 gene mutant form results in increased susceptibility to the compound (PMID 15781265)
- STAT3 protein inhibits the reaction [prim-O-glucosylcimifugin inhibits the reaction [the compound results in increased expression of TNF protein]] (PMID 28839360)
- STAT3 protein promotes the reaction [[the compound co-treated with Nicotine] results in increased expression of ZFP36 mRNA] (PMID 24095726)
- STAT3 protein promotes the reaction [the compound results in increased expression of ZFP36 mRNA] (PMID 24095726)
- STAT3 protein promotes the reaction [Nicotine inhibits the reaction [the compound results in increased expression of TNF mRNA]] (PMID 24095726)

Compound: Lipopolysaccharides (MeSH D008070)
